Pathway figure: GO biological process and KEGG pathway enrichment analyses of the differentially modulated proteins at 6 and/ or 12 h of treatment with A233 peptide
Paper: Comparative proteomic analysis of growth hormone secretagogue A233 treatment of murine macrophage cells J774A.2 indicates it has a role in antiviral innate response. Rebeca Martínez, et al. Biochem Biophys Rep. 2016 Mar;5:379-387. PMC5600417, F1
Possible Homo sapiens genes, matched automatically to the figure's text: USP10, NABP1, NABP2, RUVBL2, EEF1E1, VCP, HSPD1, BAX, HK2, LDHB, AKR1B1, LDHC, MDH1, HK1, SOD1, PPP2CB, PCK2, PFKL, PRDX4, PRDX6, ARHGEF2, DLAT, ECHS1, FABP4, COXFA4, NDUFA2, HADHB, HADHA, ACAT1, FCER1G, MAVS

Caption: GO biological process and KEGG pathway enrichment analyses of the differentially modulated proteins at 6 and/ or 12 h of treatment with A233 peptide.
